# APP695-GRIN1-GRIN2A-NETO1 complex

Organism: Homo sapiens
Source: CORUM
Cell line: HEK293 cells
Purification: coimmunoprecipitation
Reference: PMID 23621516

Neuropilin tolloid-like 1 (Neto1), is a CUB domain-containing transmembrane protein that was recently identified as a novel component of the NMDA receptor complex. The APP695/GluN1/GluN2/Neto1 quaternary complex was demonstrated by co-immunoprecipitation (PMID: 23621516).

Subunits (4):
- APP (amyloid beta precursor protein): Amyloid-beta precursor protein
- GRIN1 (glutamate ionotropic receptor NMDA type subunit 1): Glutamate receptor ionotropic, NMDA 1
- GRIN2A (glutamate ionotropic receptor NMDA type subunit 2A): Glutamate receptor ionotropic, NMDA 2A
- NETO1 (neuropilin and tolloid like 1): Neuropilin and tolloid-like protein 1

Synonyms: APP695-NR1-NR2A-Neto1 complex
Functions: NMDA glutamate receptor activity; regulation of NMDA receptor activity
Disease: APP is involved in Alzheimer's disease.
Drugs: Aducanumab reduced brain amyloid-beta plaques in a time- and dose-dependent manner and a slowed decline in cognition in the high-dose treated group. It has been the first drug targeting the AD pathologic hallmark and has effectively reduced the clinical progression of the disease, however, was only effective in the mild or early stages of AD (PMID: 36775284). Both memantine and ketamine inhibit NMDARs by occupying the NMDAR's ion channel and occluding current flow. Both drugs are open channel blockers: when the channel is closed, the drugs have little or no ability to enter an unblocked channel or to unbind after blocking the channel. Both drugs exhibit voltage dependence, entering the channel more quickly, leaving the channel more slowly, and inhibiting more effectively as a cell's membrane potential is hyperpolarized (PMID: 25462293).
